Bordbar2011_TissueSpecific-Myocyte_MetablicNetwork (BioModels MODEL1111070002): Ketone Body Utilization
Organism: Homo sapiens
2 reactions and 6 genes.

reaction | equation | compartment | EC | gene rule | PMID
ACACT1rm: acetyl-CoA C-acetyltransferase, mitochondrial | 2 Acetyl-CoA <-> Acetoacetyl-CoA + CoA | mitochondrion | - | NM_000019.2 or (NM_000182.3 and NM_000183.1) | -
BDHm: (R)-3-Hydroxybutanoate:NAD+ oxidoreductase | (R)-3-Hydroxybutanoate + NAD+ <-> Acetoacetate + H+ + NADH | mitochondrion | 1.1.1.30 | NM_203315.2 or NM_004051.4 or NM_203314.2 | -

Genes: NM_000019.2, NM_000182.3, NM_000183.1, NM_203315.2, NM_004051.4, NM_203314.2